TFDP2 (Homo sapiens): relations recorded in Comparative Toxicogenomics Database
Gene-to-gene relations here were derived automatically, often by joining two papers through a shared chemical. They need not mean that one gene acts on the other.

TFDP2 has its expression controlled by NOG [PMID 27188386].
TFDP2 is affected by (-)-epigallocatechin 3-gallate [PMID 22079256]; 17alpha-ethynylestradiol [PMID 18936297]; 2,3,7,8-tetrachlorodibenzodioxine [PMID 12377990]; 4-hydroxynon-2-enal [PMID 12419474]; Aflatoxin B2 alpha [PMID 30157460]; Arsenic [PMID 11134558]; CGP 52608 [PMID 28238834]; FR900359 [PMID 37730182]; N(6)-dimethylallyladenine [PMID 16129123]; N(alpha)-methyl-L-tryptophan [PMID 31054353]; acrolein [PMID 32845096]; aflatoxin B1 [PMID 30157460]; all-trans-retinoic acid [PMID 15498508, 16129123, 33167477]; amphotericin B [PMID 28534445]; benzo[a]pyrene [PMID 20106945, 21632981, 21715664, 30157460]; benzo[e]pyrene [PMID 30157460]; beta-naphthoflavone [PMID 32858204]; cadmium dichloride [PMID 12160620, 26472689]; calcitriol [PMID 16129123]; cisplatin [PMID 22023808, 27594783]; cobalt dichloride [PMID 19320972, 22941251]; copper(II) chloride [PMID 17211630]; diethylstilbestrol [PMID 21658437, 36621641]; dorsomorphin [PMID 27188386]; entinostat [PMID 26272509, 27188386].
TFDP2 is affected by ethyl methanesulfonate [PMID 23649840]; formaldehyde [PMID 23649840]; isotretinoin [PMID 20436886]; ketoconazole [PMID 36621641]; lead(0) [PMID 28903495]; methapyrilene [PMID 30157460]; methylmercury chloride [PMID 28001369]; nickel atom [PMID 24768652, 25583101]; ochratoxin A [PMID 29098329]; ozone [PMID 32845096, 35430440]; p-chloromercuribenzoic acid [PMID 26272509, 27188386]; phenylmercury acetate [PMID 26272509, 27188386]; potassium chromate [PMID 22079256]; quercetin [PMID 21632981]; silver(1+) nitrate [PMID 22831968]; tamibarotene [PMID 15498508]; tamoxifen [PMID 15590111]; testosterone undecanoate [PMID 19074003]; trichostatin A [PMID 26272509, 27188386]; urethane [PMID 28818685]; valproic acid [PMID 23179753, 25979313, 28001369].
TFDP2 is in a complex with RORA.